MNXR119608: methylated diphthine methylhydrolase

Reaction: diphthine residue + methanol = diphthine methyl ester residue + H2O
Mass and charge balanced.
Compounds:
- diphthine residue (MNXM726848; chebi:48230), C13H21N4O3*2, charge 1, SMILES [*]N[C@@H](CC1=CNC(CC[C@@H](C(=O)O)[N+](C)(C)C)=N1)C([*])=O
- methanol (MNXM729799; chebi:17790), CH4O, charge 0, SMILES [H]OC([H])([H])[H]
- diphthine methyl ester residue (MNXM728690; chebi:79005), C14H23N4O3*2, charge 1, SMILES [*]N[C@@H](CC1=CNC(CC[C@@H](C(=O)OC)[N+](C)(C)C)=N1)C([*])=O
- H2O (WATER; mnx:WATER), H2O, charge 0, SMILES [H]O[H]
EC numbers: 3.1.1.97 (methylated diphthine methylhydrolase)

The same reaction in each source database:
- MetaCyc RXN-15776: a diphthine methyl ester-[translation elongation factor 2] + H2O => a diphthine-[translation elongation factor 2] + methanol + H+
